HTR2A: pathway-derived functional interactions
Reactome functional interaction network. Organism: Homo sapiens.

- HTR2A is acted on by [catalysis, shared input] CYSLTR1, CYSLTR2.
- HTR2A is functionally linked, without direction, to [same complex, shared input] GNA11, GNA14, GNA15, GNAQ, GNB1, GNG2.